EC 2.7.4.2, phosphomevalonate kinase (SABIO-RK enzyme)
Other names: ATP:(R)-5-phosphomevalonate phosphotransferase; ATP:5-phosphomevalonate phosphotransferase; 5-phosphomevalonate kinase; mevalonate phosphate kinase; mevalonate-5-phosphate kinase; mevalonic acid phosphate kinase
Class: Transferases > Transferring phosphorous-containing groups > Phosphotransferases with a phosphate group as acceptor

Reactions measured:
- ATP + (R)-5-Phosphomevalonate <-> ADP + (R)-5-Diphosphomevalonate